Reaction: NAD+ + H2O + 2,5-Diaminohexanoate <-> NADH + H+ + NH3 + 2-Amino-5-oxohexanoate (SABIO-RK)